Pathway figure: Regulation of MEF2 activity by CaMK signaling
Paper: Signal-dependent activation of the MEF2 transcription factor by dissociation from histone deacetylases. Jianrong Lu, et al. Proc Natl Acad Sci U S A. 2000 Apr 11;97(8):4070-4075. PMC18151, Figure 5
Automatic matches of the figure's words to Homo sapiens gene names (unchecked): SIRT2, HDAC3, HDAC4, HDAC9, HDAC10, HDAC6, HDAC5, HDAC8, HDAC11, MAPK10, HDAC1, CAMK1, HDAC2, MEF2B, MAPK13, SIRT3, HDAC7, SIRT7, CAMK2A, CAMK2D, CAMK2G, MAPK9, MAPK8, SIRT6, MAPK1, SIRT1, CAMK1G, CAMK4, MAPK12, MAPK11, MAPK3, MEF2D, MEF2C, CAMK2B, MAPK14, SIRT4, SIRT5, MEF2A, CAMK1D

Caption: A model for the regulation of MEF2 activity by CaMK signaling. Hypertrophic signals that activate CaMK and MAPK lead to MEF2 activation by different mechanisms. Some stimuli, such as PE, may activate both pathways, whereas other stimuli may preferentially activate one pathway or the other. Association of HDACs 4/5 with the DNA-binding domain (DBD) of MEF2 represses MEF2 transcriptional activity. CaMK activates MEF2 by preventing association of HDACs 4/5 with MEF2. MAPK stimulates MEF2 activity by direct phosphorylation of the TAD. Together, the CaMK and MAPK pathways synergize to activate MEF2.
